# D-Glucosaminate-6-phosphate
KEGG compound C20589
Also called: 2-Amino-2-deoxy-D-gluconate 6-phosphate

Properties:
Formula: C6H14NO9P
Exact mass: 275.0406
Mol weight: 275.15

Reactions:
2-Amino-2-deoxy-D-gluconate + Protein N(pi)-phospho-L-histidine <=> D-Glucosaminate-6-phosphate + Protein histidine (R10407, EC 2.7.1.203)
D-Glucosaminate-6-phosphate <=> 2-Dehydro-3-deoxy-6-phospho-D-gluconate + Ammonia (R10408, EC 4.3.1.29)

Pathways:
Pentose phosphate pathway (map00030)
Microbial metabolism in diverse environments (map01120)
Phosphotransferase system (PTS) (map02060)

Cross-references:
PubChem: 172232326
